Organism: Homo sapiens
Source: CollecTRI
Content: signed transcription factor to target gene interactions collected from curated and text-mined resources

Activated targets (1):
- CXCL12 (C-X-C motif chemokine ligand 12): GOA; PMID 18563714

Transcription factor: CCDC62 (coiled-coil domain containing 62)
